omeprazole sulfide
Mus musculus, Comparative Toxicogenomics Database, MeSH C040449

Interactions in context:
- omeprazole sulfide binds to and affects the folding of AHR protein (PMID 16109480)
- omeprazole sulfide binds to and results in decreased activity of AHR protein (PMID 16109480)
- omeprazole sulfide inhibits the reaction [Methylcholanthrene results in increased activity of AHR protein] (PMID 16109480)
- omeprazole sulfide inhibits the reaction [Tetrachlorodibenzodioxin affects the localization of AHR protein] (PMID 16109480)
- omeprazole sulfide inhibits the reaction [Tetrachlorodibenzodioxin results in increased activity of AHR protein] (PMID 16109480)
- omeprazole sulfide inhibits the reaction [Tetrachlorodibenzodioxin results in increased degradation of AHR protein] (PMID 16109480)
- omeprazole sulfide inhibits the reaction [Tetrachlorodibenzodioxin results in increased expression of CYP1A1 mRNA] (PMID 16109480)
- omeprazole sulfide inhibits the reaction [Tetrachlorodibenzodioxin results in increased expression of CYP1A1 protein] (PMID 16109480)
